Caption: Main pathway of luciferin bioluminescent reaction (A); synthesis of d-Luciferin proposed by Prescher et al. (B) [].
Paper: Modified Enzyme Substrates for the Detection of Bacteria: A Review. Laura Pala, et al. Molecules. 2020 Aug;25(16):3690. PMC7465704, S8
Pathway figure: Main pathway of luciferin bioluminescent reaction (A); synthesis of d-Luciferin proposed by Prescher et al
